BCDX2 (BCDX2 (Rad51B-Rad51C-Rad51D-Xrcc2))
Signalling relations curated in SPIKE. Organism: Homo sapiens.

Complex with members: RAD51D, XRCC2, RAD51C, RAD51B